MFA2 (SGD:S000005089)
GO-CAM causal activity model. Organism: Saccharomyces cerevisiae S288C.

Annotated activities:
- MFA2 has mating pheromone activity [mutant phenotype: PMID 3285180]
- MFA2 acts in pheromone response MAPK cascade [mutant phenotype: PMID 3285180]
Other statements:
- MFA2 (located in endoplasmic reticulum) [high throughput direct assay: PMID 26928762]
- MFA2 (located in extracellular region) [direct assay: PMID 2046670]